Fatty Acids
Oryctolagus cuniculus, Comparative Toxicogenomics Database, MeSH D005227

Interactions in context:
- ADIPOQ protein results in increased oxidation of Fatty Acids (PMID 15269215)
- INS protein inhibits the reaction [ADIPOQ protein results in increased oxidation of Fatty Acids] (PMID 15269215)
